APOL1: pathway-derived functional interactions
Reactome functional interaction network. Organism: Homo sapiens.

APOL1 acts on and is acted on by [activation, catalysis, same complex, shared input] FAM20C.
APOL1 is acted on by [activation] FAM20A.
APOL1 is functionally linked, without direction, to [same complex, shared input] HBA1, HBB.
APOL1 is functionally linked, without direction, to [same complex] APOA1, HPR.